Organism: Homo sapiens
Source: CollecTRI2
Regulator class: candidate transcription cofactor
Content: signed links from curated resources and from text mining of abstracts (ExTRI2); counts in brackets are statements of an increase or a decrease

Activated targets (8):
- AGT (angiotensinogen): ExTRI2 (3 up, 0 down); PMID 8941343, 7659092
- EME1 (essential meiotic structure-specific endonuclease 1): ExTRI2; PMID 28969641
- FGFR2 (fibroblast growth factor receptor 2): ExTRI2; PMID 18383508
- MUS81 (MUS81 structure-specific endonuclease subunit): ExTRI2; PMID 28969641
- POLA1 (DNA polymerase alpha 1, catalytic subunit): ExTRI2 (2 up, 0 down); PMID 10656792, 2573521, 20545304, 10656791
- POLD1 (DNA polymerase delta 1, catalytic subunit): ExTRI2 (4 up, 0 down); PMID 2573521, 1346062, 10051561, 9488738
- RELA (RELA proto-oncogene, NF-kB subunit): ExTRI2; PMID 12509469
- SLC19A1 (solute carrier family 19 member 1): ExTRI2; PMID 10076544

Repressed targets (2):
- CXCL8 (C-X-C motif chemokine ligand 8): ExTRI2; PMID 17621557
- TNF (tumor necrosis factor): ExTRI2; PMID 17621557

Targets with no sign in the literature, given a positive sign by the database's default rules (5):
- CDT1 (chromatin licensing and DNA replication factor 1): ExTRI2; PMID 22493068
- CHTF18 (chromosome transmission fidelity factor 18): ExTRI2; PMID 23175608
- DCC (DCC netrin 1 receptor): ExTRI2; PMID 16122883
- EMC3 (ER membrane protein complex subunit 3): ExTRI2; PMID 8512577
- MTHFR (methylenetetrahydrofolate reductase): ExTRI2; PMID 18958479

Regulator: RFC1 (replication factor C subunit 1)
